SBML model, repository matthiaskoenig/sbmlutils: ecoli (UPDATE)

E.coli core DFBA model
Model version: 6
UPDATE submodel
Submodel for dynamically updating the metabolite count. This updates the ode model based on the FBA fluxes.
Description
This is a metabolism model of Escherichia coli str. K-12 substr. MG1655 in SBML format.
The content of this model has been carefully created in a manual research effort. This file has been exported from the software COBRApy and further processed with the JSBML-based ModelPolisher application.
Copyright © 2016 The Regents of the University of California.
Redistribution and use of any part of this model from BiGG Models knowledge-base, with or without modification, are permitted provided that the following conditions are met:
Redistributions of this SBML file must retain the above copyright notice, this list of conditions and the following disclaimer.
Redistributions in a different form must reproduce the above copyright notice, this list of conditions and the following disclaimer in the documentation and/or other materials provided with the distribution.
For specific licensing terms about this particular model and regulations of commercial use, see this model in BiGG Models knowledge-base.
References When using content from BiGG Models knowledge-base in your research works, please cite
King ZA, Lu JS, Dräger A, Miller PC, Federowicz S, Lerman JA, Ebrahim A, Palsson BO, and Lewis NE. (2015). BiGG Models: A platform for integrating, standardizing, and sharing genome-scale models. Nucl Acids Res. doi:10.1093/nar/gkv1049

Compartments: bioreactor (size 1)

Species
- Phosphate: symbol pi_e; initial 1
- Formate: symbol for_e; initial 1
- H+: symbol h_e; initial 1
- O2: symbol o2_e; initial 1
- D-Lactate: symbol lac__D_e; initial 1
- Pyruvate: symbol pyr_e; initial 1
- Ethanol: symbol etoh_e; initial 1
- L-Glutamine: symbol gln__L_e; initial 1
- 2-Oxoglutarate: symbol akg_e; initial 1
- CO2: symbol co2_e; initial 1
- Acetaldehyde: symbol acald_e; initial 1
- L-Glutamate: symbol glu__L_e; initial 1
- L-Malate: symbol mal__L_e; initial 1
- biomass: symbol X; initial 1
- Fumarate: symbol fum_e; initial 1
- D-Fructose: symbol fru_e; initial 1
- Succinate: symbol succ_e; initial 1
- H2O: symbol h2o_e; initial 1
- Ammonium: symbol nh4_e; initial 1
- Acetate: symbol ac_e; initial 1
- D-Glucose: symbol glc__D_e; initial 1

Reactions
1. update_pi_e: Phosphate => (nothing)
   rate = -EX_pi_e
2. update_for_e: Formate => (nothing)
   rate = -EX_for_e
3. update_h_e: H+ => (nothing)
   rate = -EX_h_e
4. update_o2_e: O2 => (nothing)
   rate = -EX_o2_e
5. update_lac__D_e: D-Lactate => (nothing)
   rate = -EX_lac__D_e
6. update_pyr_e: Pyruvate => (nothing)
   rate = -EX_pyr_e
7. update_etoh_e: Ethanol => (nothing)
   rate = -EX_etoh_e
8. update_gln__L_e: L-Glutamine => (nothing)
   rate = -EX_gln__L_e
9. update_akg_e: 2-Oxoglutarate => (nothing)
   rate = -EX_akg_e
10. update_co2_e: CO2 => (nothing)
   rate = -EX_co2_e
11. update_acald_e: Acetaldehyde => (nothing)
   rate = -EX_acald_e
12. update_glu__L_e: L-Glutamate => (nothing)
   rate = -EX_glu__L_e
13. update_mal__L_e: L-Malate => (nothing)
   rate = -EX_mal__L_e
14. update_X: biomass => (nothing)
   rate = -EX_X
15. update_fum_e: Fumarate => (nothing)
   rate = -EX_fum_e
16. update_fru_e: D-Fructose => (nothing)
   rate = -EX_fru_e
17. update_succ_e: Succinate => (nothing)
   rate = -EX_succ_e
18. update_h2o_e: H2O => (nothing)
   rate = -EX_h2o_e
19. update_nh4_e: Ammonium => (nothing)
   rate = -EX_nh4_e
20. update_ac_e: Acetate => (nothing)
   rate = -EX_ac_e
21. update_glc__D_e: D-Glucose => (nothing)
   rate = -EX_glc__D_e

Parameters
EX_pi_e = 1 10^-3 mole 3600*second^-1; EX_for_e = 1 10^-3 mole 3600*second^-1; EX_h_e = 1 10^-3 mole 3600*second^-1; EX_o2_e = 1 10^-3 mole 3600*second^-1; EX_lac__D_e = 1 10^-3 mole 3600*second^-1; EX_pyr_e = 1 10^-3 mole 3600*second^-1; EX_etoh_e = 1 10^-3 mole 3600*second^-1; EX_gln__L_e = 1 10^-3 mole 3600*second^-1; EX_akg_e = 1 10^-3 mole 3600*second^-1; EX_co2_e = 1 10^-3 mole 3600*second^-1; EX_acald_e = 1 10^-3 mole 3600*second^-1; EX_glu__L_e = 1 10^-3 mole 3600*second^-1
EX_mal__L_e = 1 10^-3 mole 3600*second^-1; EX_X = 1 10^-3 mole 3600*second^-1; EX_fum_e = 1 10^-3 mole 3600*second^-1; EX_fru_e = 1 10^-3 mole 3600*second^-1; EX_succ_e = 1 10^-3 mole 3600*second^-1; EX_h2o_e = 1 10^-3 mole 3600*second^-1; EX_nh4_e = 1 10^-3 mole 3600*second^-1; EX_ac_e = 1 10^-3 mole 3600*second^-1; EX_glc__D_e = 1 10^-3 mole 3600*second^-1